Class: voltage-gated ion channel

Ligands:
- Approved drug: econazole (channel blocker, non-selective; human)
- Approved drug: miconazole (channel blocker, non-selective; human)
- Approved drug: gentamicin (inhibitor, inhibition; pIC50 6.0; human; PMID 35022312)
- Mg2+ (channel blocker, non-selective; human)
- ruthenium red (channel blocker, inhibition; pIC50 7.0; rabbit; PMID 11588099)
- ruthenium red (channel blocker, non-selective; pIC50 6.9; human)
- oxoglaucine (inhibitor, inhibition; pIC50 4.8; human; PMID 33786819)
- tetrahydrocannabivarin (inhibitor, inhibition; pIC50 5.4; human; PMID 30170189)

Target: TRPV5
Family: Transient Receptor Potential channels (TRP)
Genes: human TRPV5; mouse Trpv5; rat Trpv5